Compound: N,N'-Diphenyl-p-phenylenediamine
KEGG compound C14501
Also called: DPPD

[Properties]
  Formula: C18H16N2
  Exact mass: 260.1313
  Mol weight: 260.333

[Cross-references]
  CAS: 74-31-7
  PubChem: 17395501
  ChEBI: 34860
  NIKKAJI: J11.021C
